One subsystem of Recon3D flux-consistent model, a genome-scale metabolic model of Homo sapiens, version 3.01: 90 reactions and 55 genes.

reaction | equation | compartment | EC | gene rule | PMID
5Alpha-Dihydrotestosterone Sulfotransferase | 3'-Phosphoadenylyl Sulfate + 17Beta-Hydroxy-5Alpha-Androstan-3-One => H+ + Adenosine 3,5-Bismonophosphate + 5Alpha-Dihydrotestosterone Sulfate | cytosol | 2.8.2.2 | SULT2A1 or SULT1A3 | 1588921, 16399349
11-Beta-Hydroxysteroid Dehydrogenase Type 1 | H+ + NADPH + Cortisone <=> NADP+ + Cortisol | endoplasmic reticulum | 1.1.1.146 | HSD11B1 or HSD11B1 | 11673786, 15466942, 7859916
11-Beta-Hydroxysteroid Dehydrogenase Type 2 | H+ + NADH + Cortisone <=> NAD+ + Cortisol | endoplasmic reticulum | 1.1.1.27 | HSD11B2 | 11673786, 15466942, 7859916
Cytochrome P450 11A1, Mitochondrial [Precursor] | 2 Oxygen + H+ + NADPH + Cholesterol => 2 H2O + NADP+ + 4-Methylpentanal + Pregnenolone | mitochondrion | 1.14.15.67 | CYP11A1 | 16232916
Steroid 11-Beta-Hydroxylase | 11-Deoxycorticosterone + Oxygen + H+ + NADPH => H2O + NADP+ + Corticosterone | mitochondrion | 1.14.15.4 | CYP11B1 | 1741400
Corticosterone 18-Monooxygenase | Oxygen + H+ + NADPH + Corticosterone => H2O + NADP+ + 18-Hydroxycorticosterone | mitochondrion | 1.14.15.5 | CYP11B2 | 2592361, 2256920
Corticosterone 18-Monooxygenase | Oxygen + H+ + NADPH + 18-Hydroxycorticosterone => 2 H2O + NADP+ + Aldosterone | mitochondrion | 1.14.15.5 | CYP11B2 | 2592361, 2256920
Steroid 11-Beta-Hydroxylase | 11-Deoxycortisol + Oxygen + H+ + NADPH => H2O + NADP+ + Cortisol | mitochondrion | 1.14.15.4 | CYP11B1 | 15755848, 1741400
Steroid 11-Beta-Hydroxylase | 11-Deoxycorticosterone + 2 Oxygen + H+ + NADPH => 2 H2O + NADP+ + Aldosterone | mitochondrion | 1.14.15.4 | CYP11B2 | 1741400
Steryl-Sulfatase | H2O + 3Beta-Hydroxyandrost-5-En-17-One 3-Sulfate => H+ + 3Beta-Hydroxyandrost-5-En-17-One + Sulfate | endoplasmic reticulum | 3.1.6.2 | STS | 2668275, 6957717
3 Beta-Hydroxysteroid Dehydrogenase/Delta 5->4-Isomerase Type I | NAD+ + 3Beta-Hydroxyandrost-5-En-17-One => H+ + NADH + Androst-4-Ene-3,17-Dione | endoplasmic reticulum | 5.3.3.1 | HSD3B2 | 12832414
17-Beta-Hydroxysteroid Dehydrogenase | H+ + NADH + Androst-4-Ene-3,17-Dione => NAD+ + Testosterone | endoplasmic reticulum | 1.1.1.62 | HSD17B2 | 8099587
Aromatase | 2 Oxygen + NADPH + Testosterone => 2 H2O + NADP+ + Estradiol + Formate | endoplasmic reticulum | 1.14.14.1 | CYP19A1 or CYP19A1 | 2208160
Cytochrome P450 1B1 | Oxygen + H+ + NADPH + Estradiol => H2O + NADP+ + 4-Hydroxyestradiol | endoplasmic reticulum | 1.14.14.1 | CYP1B1 or CYP3A4 | 15579107, 8910454
UDP-Glucuronosyltransferase 1-10 Precursor, Microsomal | Estradiol + Uridine-5'-Diphosphate-Glucuronate => 17Beta-Estradiol 3-Glucosiduronic Acid + Uridine Diphosphate | endoplasmic reticulum | 2.4.1.17 | UGT1A10 or UGT1A8 | 15117964, 9295054
UDP-Glucuronosyltransferase 1-10 Precursor, Microsomal | Bilirubin + Uridine-5'-Diphosphate-Glucuronate <=> Mono(Glucosyluronic Acid)Bilirubin + Uridine Diphosphate | endoplasmic reticulum | 2.4.1.17 | UGT1A8 | 7945246
ESTRr | Oxygen + H+ + NADPH + Estradiol => H2O + NADP+ + Estriol | endoplasmic reticulum | - | - | -
UDP-Glucuronosyltransferase 1-10 Precursor, Microsomal | Estriol + Uridine-5'-Diphosphate-Glucuronate => 16-Glucuronide-Estriol + Uridine Diphosphate | endoplasmic reticulum | 2.4.1.17 | UGT2B4 or UGT1A10 or UGT2B28 or UGT1A8 | 11300766, 15117964, 8333863, 9295054
Cytochrome P450 P450 3A43 | Oxygen + H+ + NADPH + Testosterone => H2O + NADP+ + W Hydroxy Testosterone | endoplasmic reticulum | 1.14.14.1 | CYP3A43 or CYP3A43 or CYP3A43 | 15579107
Cytochrome P450 P450 3A7 | Oxygen + H+ + NADPH + Testosterone => 6-Beta-Hydroxy Testosterone + H2O + NADP+ | endoplasmic reticulum | 1.14.14.1 | CYP3A7 | 15579107, 2722762
3-Oxo-5-Alpha-Steroid 4-Dehydrogenase | H+ + NADPH + Testosterone => 17Beta-Hydroxy-5Alpha-Androstan-3-One + NADP+ | endoplasmic reticulum | 1.3.99.5 | SRD5A2 or SRD5A1 | 2339109
UDP-Glucuronosyltransferase 1-10 Precursor, Microsomal | 17Beta-Hydroxy-5Alpha-Androstan-3-One + Uridine-5'-Diphosphate-Glucuronate => 5Alpha-Dihydrotestosterone Glucuronide + Uridine Diphosphate | endoplasmic reticulum | 2.4.1.17 | UGT2B28 | 11300766
UDP-Glucuronosyltransferase 1-10 Precursor, Microsomal | Testosterone + Uridine-5'-Diphosphate-Glucuronate => Uridine Diphosphate + Testosterone 3-Glucosiduronic Acid | endoplasmic reticulum | 2.4.1.17 | UGT1A10 or UGT2B28 or UGT1A8 | 11300766, 15117964, 9295054
Aromatase | 2 Oxygen + NADPH + Androst-4-Ene-3,17-Dione => 2 H2O + NADP+ + Estrone + Formate | endoplasmic reticulum | 1.14.14.1 | CYP19A1 or CYP19A1 | 16322257
Testicular 17-Beta-Hydroxysteroid Dehydrogenase | H+ + NADPH + Estrone => NADP+ + Estradiol | endoplasmic reticulum | 1.1.1.62 | HSD17B7 | 12732193
17-Beta-Hydroxysteroid Dehydrogenase | H+ + NADH + Estrone => NAD+ + Estradiol | endoplasmic reticulum | 1.1.1.62 | HSD17B2 | 8099587
UDP-Glucuronosyltransferase 1-10 Precursor, Microsomal | Estrone + Uridine-5'-Diphosphate-Glucuronate => Estrone 3-Glucosiduronic Acid + Uridine Diphosphate | endoplasmic reticulum | 2.4.1.17 | UGT1A10 or UGT1A8 | 15117964, 9295054
17Beta-Estradiol 17-Dehydrogenase | H+ [cytosol] + NADPH [endoplasmic reticulum] + Estrone [endoplasmic reticulum] => NADP+ [endoplasmic reticulum] + Estradiol [endoplasmic reticulum] | several | 1.1.1.62, 1.1.1.64 | HSD17B6 or HSD17B2 or HSD17B7P2 or HSD17B1 or HSD17B8 or HSD17B7 or HSD17B12 or HSD17B11 or HSD17B8 or HSD17B8 or HSD17B8 or HSD17B8 or HSD17B8 | 19027824
3-Oxo-5-Alpha-Steroid 4-Dehydrogenase | H+ + NADPH + Androst-4-Ene-3,17-Dione => NADP+ + 5Alpha-Androstane-3,17-Dione | endoplasmic reticulum | 1.3.99.5 | SRD5A1 or SRD5A2 | 14643063
3 Alpha-Hydroxysteroid Dehydrogenase (Type 3) | H+ + NADH + 5Alpha-Androstane-3,17-Dione <=> Androsterone + NAD+ | endoplasmic reticulum | 1.1.1.225 | AKR1C4 | 14643063, 7650035
17-Beta-Hydroxysteroid Dehydrogenase (Type 7) | 1.5 Oxygen + Androsterone + H+ + NADPH => 2 H2O + NADP+ + 16Alpha-Hydroxydehydroepiandrosterone | endoplasmic reticulum | 1.1.1.62 | HSD17B7 | 14643063
3 Beta-Hydroxysteroid Dehydrogenase Type 1 | H+ + NADH + 16Alpha-Hydroxydehydroepiandrosterone => H2O + NAD+ + 5Alpha-Androstane-3,17-Dione | endoplasmic reticulum | 1.1.1.62 | HSD3B2 | 11384872, 14643063
3 Alpha-Hydroxysteroid Dehydrogenase (Type 3) | H+ + NADPH + 5Alpha-Androstane-3,17-Dione <=> Androsterone + NADP+ | endoplasmic reticulum | 1.1.1.225 | AKR1C4 | 14643063, 7650035
UDP-Glucuronosyltransferase 1-10 Precursor, Microsomal | Androsterone + Uridine-5'-Diphosphate-Glucuronate => Androsterone 3-Glucosiduronic Acid + Uridine Diphosphate | endoplasmic reticulum | 2.4.1.17 | UGT2B7 or UGT1A10 or UGT2B28 or UGT1A8 or UGT2B17 | 11300766, 14643063, 15117964, 9295054
3 Beta-Hydroxysteroid Dehydrogenase Type 1 | H+ + NADPH + 16Alpha-Hydroxydehydroepiandrosterone => H2O + NADP+ + 5Alpha-Androstane-3,17-Dione | endoplasmic reticulum | - | HSD3B2 | 11384872, 14643063
Testicular 17-Beta-Hydroxysteroid Dehydrogenase | H+ + NADPH + Androst-4-Ene-3,17-Dione => NADP+ + Testosterone | endoplasmic reticulum | 1.1.1.62 | HSD17B3 | 12429500
Steryl-Sulfatase | H2O + Cholesterol Sulfate <=> H+ + Cholesterol + Sulfate | endoplasmic reticulum | 3.1.6.2 | STS | 10049998, 1606923
Steryl-Sulfatase | H2O + Pregnenolone Sulfate <=> H+ + Pregnenolone + Sulfate | endoplasmic reticulum | 3.1.6.2 | STS | 10049998, 1606923
3 Beta-Hydroxysteroid Dehydrogenase/Delta 5->4-Isomerase Type I | NAD+ + Pregnenolone => H+ + NADH + Progesterone | endoplasmic reticulum | 5.3.3.1 | HSD3B2 | 16023337
Cytochrome P450 17A1 | Oxygen + H+ + NADPH + Progesterone => H2O + NADP+ + 17Alpha-Hydroxyprogesterone | endoplasmic reticulum | 1.14.99.9 | CYP17A1 | 7893148
Cytochrome P450 17A1 | 0.5 Oxygen + H+ + NADPH + 17Alpha-Hydroxyprogesterone => Acetaldehyde + H2O + NADP+ + Androst-4-Ene-3,17-Dione | endoplasmic reticulum | 1.14.99.9 | CYP17A1 | 12915666
Steroid 21-Hydroxylase | Oxygen + H+ + NADPH + 17Alpha-Hydroxyprogesterone => 11-Deoxycortisol + H2O + NADP+ | endoplasmic reticulum | 1.14.99.10 | CYP21A2 | 16541276, 18381579, 18381580
Steroid 21-Hydroxylase | Oxygen + H+ + NADPH + Progesterone => 11-Deoxycorticosterone + H2O + NADP+ | endoplasmic reticulum | 1.14.99.10 | CYP21A2 | 16541276, 18381579, 18381580
Cytochrome P450 17A1 | Oxygen + H+ + NADPH + Pregnenolone => H2O + NADP+ + 17Alpha-Hydroxypregnenolone | endoplasmic reticulum | 1.14.99.9 | CYP17A1 | 7893148
3 Beta-Hydroxysteroid Dehydrogenase/Delta 5->4-Isomerase Type I | NAD+ + 17Alpha-Hydroxypregnenolone => H+ + NADH + 17Alpha-Hydroxyprogesterone | endoplasmic reticulum | 5.3.3.1 | HSD3B2 | 12205101
Cytochrome P450 17A1 | 0.5 Oxygen + H+ + NADPH + 17Alpha-Hydroxypregnenolone => Acetaldehyde + H2O + NADP+ + 3Beta-Hydroxyandrost-5-En-17-One | endoplasmic reticulum | 1.14.99.9 | CYP17A1 | 12915666, 7893148
Steryl-Sulfatase | H2O + Estrone 3-Sulfate => H+ + Estrone + Sulfate | endoplasmic reticulum | 3.1.6.2 | STS | 2668275, 6957717
Testosterone Sulfotransferase | 3'-Phosphoadenylyl Sulfate + Testosterone => H+ + Adenosine 3,5-Bismonophosphate + Testosterone Sulfate | cytosol | 2.8.2.2 | SULT2A1 or SULT2A1 or SULT1A3 | 1588921, 16399349
UDP-Glucuronosyltransferase 1-10 Precursor, Microsomal | Bilirubin + 2 Uridine-5'-Diphosphate-Glucuronate => Bis(Beta-Glucosyluronate)Bilirubin + 2 Uridine Diphosphate | endoplasmic reticulum | 2.4.1.17 | UGT1A10 or UGT1A8 or UGT1A6 or UGT1A5 or UGT1A9 or UGT1A1 or UGT1A3 or UGT1A7 or UGT1A4 | 15117964, 9295054
UDP-Glucuronosyltransferase 1-10 Precursor, Microsomal | Uridine-5'-Diphosphate-Glucuronate + 3Alpha-Hydroxy-5Beta-Androstan-17-One => 3Alpha-Hydroxy-5Beta-Androstan-17-One 3-Glucosiduronic Acid + Uridine Diphosphate | endoplasmic reticulum | 2.4.1.17 | UGT1A10 or UGT1A8 | 15117964, 9295054
Steryl-Sulfatase | H2O + 17Alpha-Hydroxypregnenolone Sulfate <=> H+ + Sulfate + 17Alpha-Hydroxypregnenolone | cytosol | 3.1.6.2 | STS | 10049998, 1606923
3 Beta-Hydroxysteroid Dehydrogenase/Delta 5->4-Isomerase Type I | NAD+ + 17Alpha-Hydroxypregnenolone => H+ + NADH + 17Alpha-Hydroxyprogesterone | cytosol | 5.3.3.1 | HSD3B1 | 12205101
RE1096 | Oxygen + NADPH + 17Alpha-Hydroxyprogesterone => H2O + NADP+ + Acetate + Androst-4-Ene-3,17-Dione | cytosol | 2.4.1.17 | - | 10049998, 7578007
17Beta-Estradiol 17-Dehydrogenase | NADP+ + Testosterone <=> H+ + NADPH + Androst-4-Ene-3,17-Dione | cytosol | 1.1.1.62 | RDH8 | 10049998
Hydroxylation of Androst-4-Ene-3, 17-Dione | Oxygen + H+ + NADPH + Androst-4-Ene-3,17-Dione => H2O + NADP+ + 19-Hydroxyandrost-4-Ene-3,17-Dione | cytosol | 1.14.14.1 | CYP2D6 | 21962087
Steroid 21-Monooxygenase | Oxygen + H+ + NADPH + 17Alpha-Hydroxyprogesterone => 11-Deoxycortisol + H2O + NADP+ | cytosol | 1.14.99.10 | CYP21A2 or CYP21A2 or CYP21A2 | 3487786, 3038528
Steroid, Reduced-Adrenal-Ferredoxin:Oxygen Oxidoreductase (11-Hydroxylating) | Oxygen + H+ + NADPH + 17Alpha-Hydroxyprogesterone => H2O + NADP+ + 4-Pregnene-11Beta,17Alpha-Diol-3,20-Dione | cytosol | 1.14.15.4 | CYP11B1 or CYP11B2 | -
Steroid, Hydrogen-Donor:Oxygen Oxidoreductase (17-Alpha-Hydroxylating) | H2O + NADP+ + 4-Pregnene-11Beta,17Alpha-Diol-3,20-Dione => Oxygen + H+ + NADPH + 11Beta-Hydroxyprogesterone | cytosol | 1.14.99.9 | CYP17A1 | -
11Beta-Hydroxyprogesterone, Hydrogen-Donor:Oxygen Oxidoreductase (21-Hydroxylating) | Oxygen + H+ + NADPH + 11Beta-Hydroxyprogesterone => H2O + NADP+ + Corticosterone | cytosol | 1.14.99.10 | CYP21A2 or CYP21A2 or CYP21A2 | -
RE1134 | Oxygen + NADPH + 17Alpha-Hydroxypregnenolone => H2O + NADP+ + Acetate + 3Beta-Hydroxyandrost-5-En-17-One | cytosol | 2.4.1.17 | - | 10049998, 7578007
Dehydroepiandrosterone Sulfotransferase | 3'-Phosphoadenylyl Sulfate + 3Beta-Hydroxyandrost-5-En-17-One => H+ + Adenosine 3,5-Bismonophosphate + 3Beta-Hydroxyandrost-5-En-17-One 3-Sulfate | cytosol | 2.8.2.2 | SULT1E1 or SULT2A1 or SULT1A3 | 11535246, 1588921
Steryl-Sulfatase | H2O + 3Beta-Hydroxyandrost-5-En-17-One 3-Sulfate => H+ + 3Beta-Hydroxyandrost-5-En-17-One + Sulfate | cytosol | 3.1.6.2 | STS | 2668275, 6957717
Steryl-Sulfatase | H2O + Cholesterol Sulfate <=> H+ + Cholesterol + Sulfate | cytosol | 3.1.6.2 | STS | 10049998, 1606923
Steroid Sulfotransferase | 3'-Phosphoadenylyl Sulfate + Cholesterol => H+ + Adenosine 3,5-Bismonophosphate + Cholesterol Sulfate | cytosol | 2.8.2.2 | SULT2B1 or SULT1A3 | 12145317, 9799594
Steryl-Sulfatase | H2O + Pregnenolone Sulfate <=> H+ + Sulfate + Pregnenolone | cytosol | 3.1.6.2 | STS | 10049998, 1606923
3 Beta-Hydroxysteroid Dehydrogenase/Delta 5->4-Isomerase Type I | NAD+ + Pregnenolone => H+ + NADH + Progesterone | cytosol | 5.3.3.1 | HSD3B1 | 16023337
Aldo-Keto Reductase Family 1, Member C1 (Chlordecone Reductase | H+ + NADPH + Progesterone => NADP+ + (20S)-20-Hydroxypregn-4-En-3-One | cytosol | 1.1.1.149 | AKR1C1 | 8486699
Steroid 17Alpha-Monooxygenase | Oxygen + H+ + NADPH + Progesterone => H2O + NADP+ + 17Alpha-Hydroxyprogesterone | cytosol | 1.14.99.9 | CYP17A1 | 10406467
Progesterone, Reduced Ferredoxin:Oxygen Oxidoreductase (11-Hydroxylating) | Oxygen + H+ + NADPH + Progesterone => H2O + NADP+ + 11Beta-Hydroxyprogesterone | cytosol | 1.14.15.4 | CYP11B1 or CYP11B2 | -
Transferred to 1.3.1.30 And 1.3.1.22 | NADP+ + 5Alpha-Pregnane-3,20-Dione <=> H+ + NADPH + Progesterone | cytosol | 1.3.1.30 | - | -
Steroid 21-Monooxygenase | Oxygen + H+ + NADPH + Progesterone => 11-Deoxycorticosterone + H2O + NADP+ | cytosol | 1.14.99.10 | CYP21A2 or CYP21A2 or CYP21A2 | 3487786, 3038528
Steroid Sulfotransferase | 3'-Phosphoadenylyl Sulfate + Pregnenolone => H+ + Adenosine 3,5-Bismonophosphate + Pregnenolone Sulfate | cytosol | 2.8.2.2 | SULT2A1 or SULT2B1 or SULT1A3 | 12145317, 9799594
Formation of 21-Hydroxypregnenolone | Oxygen + H+ + NADPH + Pregnenolone => H2O + NADP+ + 21-Hydroxypregnenolone | cytosol | 1.14.99.10 | CYP21A2 | 21962087
Pregnenolone, Hydrogen-Donor:Oxygen Oxidoreductase (21-Hydroxylating) | Oxygen + H+ + NADPH + Pregnenolone => H2O + NADP+ + 21-Hydroxypregnenolone | cytosol | 1.14.99.10 | CYP21A2 or CYP21A2 or CYP21A2 | -
3Beta-Hydroxy-Delta5-Steroid Dehydrogenase | NAD+ + 21-Hydroxypregnenolone => 11-Deoxycorticosterone + H+ + NADH | cytosol | 1.1.1.145, 5.3.3.1 | HSD3B1 or HSD3B2 | -
3Beta-Hydroxy-Delta5-Steroid Dehydrogenase | NAD+ + Pregnenolone => H+ + NADH + Pregn-5-Ene-3,20-Dione | cytosol | 1.1.1.145 | HSD3B1 or HSD3B2 | 2243100, 2770297, 1944309, 12832414
Steroid Delta-Isomerase | Pregn-5-Ene-3,20-Dione => Progesterone | cytosol | 5.3.3.1 | HSD3B1 or HSD3B2 | 2243100, 2770297, 1944309, 12832414
17Alpha-Hydroxypregnenolone, Hydrogen-Donor:Oxygen Oxidoreductase (21-Hydroxylating) | Oxygen + H+ + NADPH + 17Alpha-Hydroxypregnenolone => H2O + NADP+ + 17Alpha,21-Dihydroxypregnenolone | cytosol | 1.14.99.10 | CYP21A2 or CYP21A2 or CYP21A2 | -
3Beta-Hydroxy-Delta5-Steroid Dehydrogenase | NAD+ + 17Alpha,21-Dihydroxypregnenolone => 11-Deoxycortisol + H+ + NADH | cytosol | 1.1.1.145, 5.3.3.1 | HSD3B1 or HSD3B2 | -
ESTR2r | H+ + NADH + 16Alpha-Hydroxyestrone => NAD+ + Estriol | endoplasmic reticulum | 6.2.1.2 | - | -
HMR 1927 | Oxygen + H+ + NADPH + Cholesterol => H2O + NADP+ + Cholest-5-En-3Beta,22R-Diol | mitochondrion | 1.14.13.- | COQ6 or CYP2E1 or CYP4V2 | 9578606, 3024157
22Beta-Hydroxycholesterol:Oxygen Oxidoreductase (Side-Chain-Cleaving) | Oxygen + H+ + NADPH + Cholest-5-En-3Beta,22R-Diol => H2O + NADP+ + Cholest-5-En-3Beta,20R,22R-Triol | mitochondrion | 1.14.15.16 | CYP11A1 | 3024157, 9578606
20Alpha, 22Beta-Dihydroxycholesterol, Ferredoxin:Oxygen Oxidoreductase (Side-Chain-Cleaving) | Oxygen + H+ + NADPH + Cholest-5-En-3Beta,20R,22R-Triol => 2 H2O + NADP+ + 4-Methylpentanal + Pregnenolone | mitochondrion | 1.14.15.16 | CYP11A1 | 9578606, 3024157
21-Deoxycortisol, Hydrogen-Donor:Oxygen Oxidoreductase (21-Hydroxylating) | H2O + NADP+ + Cortisol => Oxygen + H+ + NADPH + 4-Pregnene-11Beta,17Alpha-Diol-3,20-Dione | cytosol | 1.14.99.10 | CYP21A2 or CYP21A2 or CYP21A2 | -
11Beta-Hydroxysteroid Dehydrogenase | NADP+ + Cortisol => H+ + NADPH + Cortisone | cytosol | 1.1.1.146 | HSD11B1 | 1885595
3Alpha, 7Alpha, 12Alpha-Trihydroxy-5Beta-Cholest-24-Enoyl Coenzyme A Hydratase | H2O + 3Alpha,7Alpha,12Alpha-Trihydroxy-5Beta-Cholest-24-Enoyl Coenzyme A => (24R,25R)-3Alpha,7Alpha,12Alpha,24-Tetrahydroxy-5Beta-Cholestan-26-Oyl Coenzyme A | mitochondrion | 4.2.1.107 | HSD17B4 | 10709654
3-Hydroxyacyl Coenzyme A Dehydrogenase | NAD+ + (24R,25R)-3Alpha,7Alpha,12Alpha,24-Tetrahydroxy-5Beta-Cholestan-26-Oyl Coenzyme A <=> H+ + NADH + 3A,7A,12A-Trihydroxy-5B-24-Oxocholestanoyl Coenzyme A | mitochondrion | 1.1.1.35, 1.1.1.211 | HSD17B10 or HADHA or HADH | 10709654
Estrogen Sulfotransferase | 3'-Phosphoadenylyl Sulfate + Estrone => H+ + Adenosine 3,5-Bismonophosphate + Estrone 3-Sulfate | cytosol | 2.8.2.4 | SULT1E1 or SULT1A1 or SULT1A1 or SULT1A1 or SULT1A1 or SULT1A1 or SULT1A3 | 11535246, 8185618
Steryl-Sulfatase | H2O + Estrone 3-Sulfate => H+ + Estrone + Sulfate | cytosol | 3.1.6.2 | STS | 2668275, 6957717
Testicular 17-Beta-Hydroxysteroid Dehydrogenase | H+ + NADPH + Estrone <=> NADP+ + Estradiol | cytosol | 1.1.1.62 | HSD17B1 or HSD17B8 | 12943747

Genes: SULT2A1, SULT1A3, AKR1C1, SULT2B1, SULT1E1, SULT1A1, HSD11B1, HSD11B2, HSD17B1, HSD17B8, HSD17B2, HSD17B7, AKR1C4, HSD3B1, HSD3B2, CYP11A1, CYP11B1, CYP11B2, CYP17A1, CYP19A1, CYP1B1, CYP3A4, CYP21A2, CYP3A43, CYP3A7, SRD5A1, SRD5A2, STS, UGT1A8, UGT1A10, UGT1A6, UGT1A5, UGT1A9, UGT1A1, UGT1A3, UGT1A7, UGT1A4, UGT2B7, UGT2B28, UGT2B17, UGT2B4, RDH8, HSD17B3, CYP2D6, HSD17B10, HADHA, HADH, COQ6, CYP2E1, CYP4V2, HSD17B6, HSD17B7P2, HSD17B12, HSD17B11, HSD17B4

Subsystem: Steroid metabolism